Complex: ESR1-UXT complex
Species: Homo sapiens
Database: CORUM
Synonyms: ESR1-ART27 complex
Functions: nucleus; response to estradiol; positive regulation of DNA-templated transcription; cellular response to steroid hormone stimulus
Drugs: Using luciferase reporter gene experiments in HeLa cells, it was shown that estradiol (E2) increases the activity of the ESR1-UXT complex (PMID: 11854421).
Cell line: in vitro
Purification: two hybrid; luminiscence technology
Reference: PMID 11854421

Subunits (2):
- ESR1 (estrogen receptor 1): Estrogen receptor
- UXT (ubiquitously expressed prefoldin like chaperone): Protein UXT
